Pathway figure: FGF‐FGFR signalling pathway
Paper: Inhibition of FGF‐FGFR and VEGF‐VEGFR signalling in cancer treatment. Guihong Liu, et al. Cell Prolif. 2021 Apr;54(4):e13009. PMC8016646, FIGURE 1
Candidate Homo sapiens genes, from OCR of the figure and alias matching: GAB1, GRB2, FRS2, MTOR, FGFRL1

Caption: FGF‐FGFR signalling pathway. The binding of FGFs stimulates FGFRs dimerization, resulting in cellular proliferation, differentiation, survival, migration and angiogenesis mainly through Ras‐Raf‐MAPK, PI3K‐AKT, PLCγ and STATs pathways. (See the manuscript for more details) (Created with BioRender.com)
